myo-inositol biosynthesis
Source: HumanCyc, through Pathway Commons. Organism: Homo sapiens.
These relations were computed from reaction records, so a cited paper may support only one of the underlying steps.

Network:
- magnesium(2+) affects IMPA1 [PMID 1377913, 17068342].
- ISYNA1 catalyses a step that precedes the step catalysed by BPNT2 [PMID 15024000]; IMPA1, IMPA2 [PMID 1377913, 2906139, 9322233, 12941308, 15024000, 17068342].
- D-glucopyranose 6-phosphate is consumed under control of ISYNA1 [PMID 15024000].
- 1D-myo-inositol 3-phosphate(2-) is consumed under control of BPNT2; IMPA1, IMPA2 [PMID 1377913, 2906139, 9322233, 17068342].
- D-glucopyranose 6-phosphate is used to produce 1D-myo-inositol 3-phosphate(2-).
- 1D-myo-inositol 3-phosphate(2-) is used to produce myo-inositol [PMID 1377913, 2906139, 9322233].
- BPNT2 controls production of myo-inositol.
- Each of IMPA1, IMPA2 controls production of myo-inositol [PMID 1377913, 2906139, 9322233, 17068342].
- ISYNA1 controls production of 1D-myo-inositol 3-phosphate(2-) [PMID 15024000].

Genes (4): BPNT2, IMPA1, IMPA2, ISYNA1
Small molecules (4): 1D-myo-inositol 3-phosphate(2-); D-glucopyranose 6-phosphate; magnesium(2+); myo-inositol